Target: CARD17P
Organism: Homo sapiens
Identifier: Q5XLA6
Protein name: Putative caspase recruitment domain-containing protein 17P

Regulation collected from pathway and interaction resources:
- Binding partners, no direction known: CARD16 [DeathDomain, HPRD; PMID 15383541]; CARD18 [DeathDomain, HPRD; PMID 15383541]

Intercellular roles and location: intracellular